MNXR201607: reaction in the MetaNetX namespace

Reaction: 2-oxoglutarate [side 1] + malonate [side 2] = 2-oxoglutarate [side 2] + malonate [side 1]
Mass and charge balanced. Transport between compartments.
Compounds:
- 2-oxoglutarate (MNXM1368744; chebi:16810), C5H4O5, charge -2, SMILES O=C([O-])CCC(=O)C(=O)[O-]
- malonate (MNXM730881; chebi:15792), C3H2O4, charge -2, SMILES O=C([O-])CC(=O)[O-]

The same reaction in each source database:
- Rhea 71591: malonate(in) + 2-oxoglutarate(out) = malonate(out) + 2-oxoglutarate(in)
